Organism: Mus musculus

Ligands in cell-cell communication lists:
Col1a1 (Collagen alpha-1(I) chain): listed by OmniPath ligrecextra; stimulation; PMID 7688313, 10464311, 11856343, 2156854, 11359786
Col1a2 (Collagen alpha-2(I) chain): listed by OmniPath ligrecextra; stimulation; PMID 32196115, 10464311, 30632962

Receptor: A0A0B4J1F0